Galactose metabolism in Kluyveromyces lactis (strain ATCC 8585 / CBS 2359 / DSM 70799 / NBRC 1267 / NRRL Y-1140 / WM37) (Yeast) (Candida sphaerica)

Class: Carbohydrate metabolism

Member: Galactokinase, gene GAL1 (KLLA0F08393g), UniProt P09608, EC 2.7.1.6
  alpha-D-galactose + ATP => alpha-D-galactose 1-phosphate + ADP + H(+) [RHEA:13553]
  Function: Galactokinase is a key enzyme in the galactose metabolism where it catalyzes the conversion of alpha-D-galactose to galactose 1-phosphate (PubMed:1922058). Can also induce the transcription of the GAL genes in response to the organism being challenged with galactose as the sole source of carbon (PubMed:1922058).
  Evidence for the pathway: by similarity
Member: Bifunctional protein GAL10, gene GAL10 (KLLA0F08415g), UniProt P09609, EC 5.1.3.2, 5.1.3.3
  UDP-alpha-D-glucose = UDP-alpha-D-galactose [RHEA:22168]
  alpha-D-glucose = beta-D-glucose [RHEA:10264]
  Cofactors: NAD(+)
  Function: Mutarotase converts alpha-aldose to the beta-anomer. It is active on D-glucose, L-arabinose, D-xylose, D-galactose, maltose and lactose (By similarity).
Member: Galactose-1-phosphate uridylyltransferase, gene GAL7 (KLLA0F08437g), UniProt P09580, EC 2.7.7.12
  alpha-D-galactose 1-phosphate + UDP-alpha-D-glucose = alpha-D-glucose 1-phosphate + UDP-alpha-D-galactose [RHEA:13989]
  Cofactors: Zn(2+)
